EC 3.2.1.1: alpha-amylase (BRENDA) (part 16 of 48)

Inhibitors (-) (continued):
- EDTA (0.05 mM, 64% inhibition of intestine alpha-amylase, complete inhibition of muscle alpha-amylase); Ascaris suum [Zoltowska 2001]
- EDTA (0.1 mM, 61.3% inhibition); Bacillus subtilis [Hayashida 1988]
- EDTA (1 mM, 36% inhibition); Geobacillus thermoleovorans [Uma Maheswar Rao 2007]
- EDTA (1 mM, 40°C, 30 min, complete loss of activity, alpha-amylase I); Halalkalibacterium halodurans [Murakami 2007]
- EDTA (1 mM, 85% loss of activity); Streptomyces megasporus [Dey 1999]
- EDTA (1 mM, almost complete loss of activity); uncultured organism [Vester 2015]
- EDTA (1 mM, pH 8.0, 24 h at 4°C, 98% and 76% residual activity for Amy I and Amy II, respectively); Eisenia fetida [Ueda 2008]
- EDTA (1-10 mM, about 60-65% inhibition); Pyrococcus furiosus [Brown 1990]
- EDTA (10 mM, 5% inactivation after 5 min, complete inactivation after 4 h); Vigna angularis [Mar 2003]
- EDTA (10 mM, 57% inhibition); Hyphopichia burtonii [Takeuchi 2006]
- EDTA (10 mM, 67% inhibition); Bacillus subtilis [Maentsaelae 1979]
- EDTA (10 mM, 90% inhibition); Bacillus sp. (in: Bacteria) [Igarashi 1998]
- EDTA (10% residual activity at 5 mM, at 80°C and pH 5.0); Geobacillus sp. [Dheeran 2010]
- EDTA (12% residual activity at 5 mM; BMA.2 belongs to the EDTA-sensitive alpha-amylases); Bacillus mojavensis [Hmidet 2010]
- EDTA (19.3% inhibition at 5 mM); Bacillus licheniformis [Wu 2018]
- EDTA (2 mM, 25% inhibition); Tulipa gesneriana [Ranwala 2000]
- EDTA (21% residual activity at 10 mM, alpha-amylase is completely inactivated after 6 min of incubation at 80°C in the presence of 5 mM EDTA); Geobacillus sp. [Mollania 2010]
- EDTA (25 mM, 92% inhibition); Micrococcus luteus [Ilori 1997]
- EDTA (30% inhibition at 10 mM, 20% at 5 mM); Aspergillus oryzae [Bhanja Dey 2015]
- EDTA (37% residual activity at 4 mM EDTA for midgut alpha-amylase and 30% residual activity at 4 mM EDTA for salivary gland alpha-amylase); Glyphodes pyloalis [Yezdani 2010]
- EDTA (41% inhibition at 1 mM, 79% at 10 mM); Bacillus sp. dsh19-1 [Dou 2018]
- EDTA (5 M, 32% loss of activity); Corallococcus coralloides [Farez-Vidal 1995]
- EDTA (5 mM, 15% inhibition); Nocardiopsis sp. [Zhang 2008]
- EDTA (5, 10, and 20 mM, pH 4.0, 55°C, 95% relative activity, enzyme is not sensitive to chelating agent, probably not a metalloenzyme); Sclerotinia sclerotiorum [Ben Abdelmalek-Khedher 2008]
- EDTA (50 mM, abolished 50% of the activity); Bacillus subtilis [Nagarajan 2006]
- EDTA (50% of the activity abolished in presence of 50 mM EDTA); Bacillus subtilis [Cho 2007]
- EDTA (515 mM, with or without chloroform); Haloarcula sp. [Fukushima 2005]
- EDTA (63% inhibition at 10 mM); Anoxybacillus sp. AH1 [Acer 2016]
- EDTA (80% of the enzyme activity is lost when the enzyme is incubated with 10 mM EDTA, indicating the enzyme is a metalloenzyme, pH 5.0, 50°C); Bacillus amyloliquefaciens [Gangadharan 2009]
- EDTA (81.9% inhibition at 1 mM); Paenibacillus sp. SSG-1 [Xu 2018]
- EDTA (85% residual activity at 10 mM EDTA); Bacillus sp. (in: Bacteria) [Asoodeh 2010]
- EDTA (92% inhibition of isozyme alpha-amylase I at 1 mM); Heterorhabditis bacteriophora [Mohamed 2004]
- EDTA (AmyUS100DELTAG retains 40 and 25% of its original activity at 40 and 60°C, respectively, when incubated with 200 mM of EDTA, compared to 12 and 0% for AmyUS100); Geobacillus stearothermophilus [Khemakhem 2009]
- EDTA (a distinct decrease of enzyme activity. The activity can not be regained after the addition of excess CaCl2, demonstrating the irreversibility of inactivation); Vigna radiata [Tripathi 2008]
- EDTA (complete inhibition at 0.1 mM, reversible by addition of Ca2+ or Mg2+); Thermotoga maritima [Ballschmiter 2006]
- EDTA (inhibition is completely nullified by Ca2+); Thermomonospora vulgaris [Allam 1975]
- EDTA (nearly complete inhibition at 1 mM); Bacillus subtilis [Das 2004]
- EDTA (no effect); Bacillus sp. (in: Bacteria) [Ikawa 1998]
- EDTA (over 80% inhibition at 1 mM); Geobacillus sp. K1C [Sudan 2018]
- EDTA (pH 7.5, irreversible loss of activity, half-life: 29 h at 25 mM, 64 h at 12 mM, 670 h at 6 mM and 3500 at 3 mM); Haloferax mediterranei [Perez-Pomares 2003]
- EDTA (resistant at 30°C, inhibition at 90°C, inhibition is partially recovered by Cu2+ or Fe2+); Bacillus licheniformis [Krishnan 1983]
- EDTA (reverses stimulation by Ca2+); Thermoanaerobacter thermohydrosulfuricus [Melasniemi 1987]
- EDTA (strong inhibition); Trichoderma pseudokoningii [Abdulaal 2018]
- EDTA (strong inhibition of isozymes AI-1 and AI-2, and AII, at 5 mM); Meretrix lusoria [Tsao 2004]
- EGTA; Vibrio sp., Pseudomonas sp. K6-28-040, Wangia sp. C52 [Najafi 2005a, Homaei 2016]
- EGTA (1-10 mM, about 50% inhibition); Pyrococcus furiosus [Brown 1990]
- EGTA (10 mM, 53% inhibition of the membrane-bound enzyme); Bacillus subtilis [Maentsaelae 1979]
- EGTA (10 mM, 91% inhibition); Bacillus sp. (in: Bacteria) [Igarashi 1998]
- EGTA (5, 10, and 20 mM, pH 4.0, 55°C, 100% relative activity, enzyme is not sensitive to chelating agent, probably not a metalloenzyme); Sclerotinia sclerotiorum [Ben Abdelmalek-Khedher 2008]
- EGTA (complete inhibition at 0.1 mM, reversible by addition of Ca2+ or Mg2+); Thermotoga maritima [Ballschmiter 2006]
- epicatechin (a flavonol, 0.888 mM, pH 6.0, room temperature, 10.3% maximum inhibition); Homo sapiens [Lo Piparo 2008]
- erythritol (competitive); Aspergillus flavus [Ali 1989]
- ethanol; Haloarcula sp. [Fukushima 2005]
- ethanol (10%, 36% inhibition); Geobacillus thermoleovorans [Uma Maheswar Rao 2007]
- ethanol (20% inhibition at 10%, 40% at 20%); Geobacillus sp. K1C [Sudan 2018]
- ethyl caffeate (pH 7.0); Homo sapiens [Tarling 2008]
- ethylene glycol; Aspergillus flavus [Ali 1989]
- eupafolin (a flavone, 0.888 mM, pH 6.0, room temperature, 99.4% maximum inhibition); Homo sapiens [Lo Piparo 2008]
- F- (10 mM); Tenebrio molitor [Buonocore 1976b]
- Fe2+; Niallia circulans, Clostridium butyricum, Bacillus licheniformis, Pyrococcus furiosus, Saitozyma flava, Zabrotes subfasciatus, Geobacillus stearothermophilus, Lactococcus lactis, Trichoderma pseudokoningii, Anoxybacillus beppuensis [Takasaki 1982, Tanaka 1987, Krishnan 1983, Laderman 1993, Wanderley 2004, Pelegrini 2006, Al-Qodah 2006, Wasko 2010, Abdulaal 2018, Homaei 2016]
- Fe2+ (0.1 M, complete inhibition); Hyphopichia burtonii [Moulin 1978]
- Fe2+ (0.1 mM, 23% inhibition); Lysinibacillus sphaericus [Al-Qodah 2007]
- Fe2+ (1 mM FeCl2, 38% loss of activity); Streptomyces megasporus [Dey 1999]
- Fe2+ (1 mM, 37°C, 30 min, pH 6.5, 81% relative activity); Streptomyces gulbargensis [Syed 2009]
- Fe2+ (1 mM, 47% loss of activity); Corallococcus coralloides [Farez-Vidal 1995]
- Fe2+ (1 mM, 98% loss of activity); Thermotoga petrophila [Hameed 2017]
- Fe2+ (1 mM, pH 8.0, 24 h at 4°C, 68% and 24% residual activity for Amy I and Amy II, respectively); Eisenia fetida [Ueda 2008]
- Fe2+ (10 mM, 86% inhibition); Thermomonospora vulgaris [Allam 1975]
- Fe2+ (10 mM, 90% loss of activity); Halorubrum xinjiangense [Moshfegh 2013]
- Fe2+ (2 mM, 49% inhibition); Pseudomonas sp. [Kato 1975]
- Fe2+ (2 mM, complete inhibition); Fusicoccum sp. [Champreda 2007]
- Fe2+ (20 mM); Haloarcula sp. [Fukushima 2005]
- Fe2+ (35% inhibition at 5 mM); Bacillus amyloliquefaciens [Du 2018]
- Fe2+ (5 mM FeSO4, 71% inhibition); Bacillus subtilis [Takasaki 1985]
- Fe2+ (5 mM FeSO4, 91% inhibition); Niallia circulans [Takasaki 1983]
- Fe2+ (55.3% inhibition at 1 mM); Paenibacillus sp. SSG-1 [Xu 2018]
- Fe2+ (8% inhibition at 1 mM, 27% at 5 mM); Aspergillus flavus [Karim 2018]
- Fe2+ (90% inhibition at 1-5 mM); Bacillus amyloliquefaciens [Demirkan 2005]
- Fe2+ (94.1% inhibition at 1 mM, complete inhibition at 5 mM); Bacillus licheniformis [Wu 2018]
- Fe2+ (complete inhibition at 5 and 10 mM); Carthamus tinctorius [Ben Elarbi 2009]
- Fe2+ (slight); Pyrococcus furiosus [Jorgensen 1997]
- Fe2+ (strong); Brevibacillus brevis [Tsvetkov 1989]
- Fe2+ (strong inhibition of wild-type and mutant enzymes at 5 mM); Microbacterium foliorum [Roohi 2018]
- Fe3+; Geobacillus stearothermophilus, Penicillium brevicompactum, Pseudomonas sp. K6-28-040, Streptomyces sp. D1, Wangia sp. C52, Zunongwangia profunda, Laceyella sacchari [Al-Qodah 2006, Balkan 2010, Homaei 2016, Shukla 2015]
- Fe3+ (0.1 mM, 45% inhibition); Lysinibacillus sphaericus [Al-Qodah 2007]
- Fe3+ (1 mM, 37°C, 30 min, pH 6.5, 57% relative activity); Streptomyces gulbargensis [Syed 2009]
- Fe3+ (1 mM, 51% loss of activity); Corallococcus coralloides [Farez-Vidal 1995]
- Fe3+ (1 mM, complete loss of activity); Thermotoga petrophila [Hameed 2017]
- Fe3+ (10 mM, 92% inhibition); Lacticaseibacillus manihotivorans [Aguilar 2000]
- Fe3+ (10 mM, 95% loss of activity); Halorubrum xinjiangense [Moshfegh 2013]
- Fe3+ (10% residual activity at 10 mM); Geobacillus sp. [Mollania 2010]
- Fe3+ (2 mM, almost complete inhibition); Bacillus subtilis [Hayashida 1988]
- Fe3+ (20 mM); Haloarcula sp. [Fukushima 2005]
- Fe3+ (30% inhibition at 1 mM, 62% at 10 mM); Bacillus sp. dsh19-1 [Dou 2018]
- Fe3+ (5 mM, 90% inhibition); Thermomyces lanuginosus [Petrova 2000]
- Fe3+ (9% inhibition at 1 mM); Aspergillus oryzae [Bhanja Dey 2015]
- Fe3+ (complete inhibition at 1-5 mM); Bacillus licheniformis [Wu 2018]
- Fe3+ (complete inhibition at 5 mM); Bifidobacterium longum [Lee 2016]
- Fe3+ (complete inhibition of isozymes AI-1 and AI-2, and AII at 5 mM); Meretrix lusoria [Tsao 2004]
- FeCl2 (5 mM, complete inhibition); Eleusine coracana [Nirmala 2003]
- FeCl2 (5 mM, pH 4.0, 55°C, 85% relative activity); Sclerotinia sclerotiorum [Ben Abdelmalek-Khedher 2008]
- FeCl3 (1 mM, 40°C, 30 min, 21% loss of activity, alpha-amylase I); Halalkalibacterium halodurans [Murakami 2007]
- ferulic acid (IC50 is above 5.0 mM); Sus scrofa [Funke 2005]
- FeSO4 (1 mM, 40°C, 30 min, 86% loss of activity, alpha-amylase I); Halalkalibacterium halodurans [Murakami 2007]
- FeSO4 (2 mM, pH 6.5, 50°C, 47% relative activity); Haliotis discus discus [Nikapitiya 2009]
- FeSO4 (4 mM, 80% inhibition); Saitozyma flava [Wanderley 2004]
- fisetin (IC50 is 0.44 mM); Sus scrofa [Funke 2005]
- fisetin (a flavonol, 0.888 mM, pH 6.0, room temperature, 85.6% maximum inhibition); Homo sapiens [Lo Piparo 2008]
- fucoidan (fucoidan derived from algal species Ascophyllum nodosum and Fucus vesiculosus. Fucoidan extracted from Fucus vesiculosus does not inhibit alpha-amylase activity, while fucoidan from Ascophyllum nodosum decreases alpha-amylase activity by 7100% at 5 mg/ml. Both fucoidans are inhibitory to alpha-glucosidase, EC 3.2.1.20); Saccharomyces cerevisiae [Kim 2014]
- gamma-cyclodextrin (0.2%, 18% inhibition); Pyrococcus sp. [Tachibana 1996]
- gamma-cyclodextrin (the addition of gamma-cyclodextrin (0.1% w/v) induces a very weak inhibition of the Amy1 protein activity against soluble starch); Anabaena sp. [Reyes-Sosa 2010]
- genistein (a isoflavone, 0.888 mM, pH 6.0, room temperature, 25.1% maximum inhibition); Homo sapiens [Lo Piparo 2008]
- genkwanin (a flavone, 0.888 mM, pH 6.0, room temperature, 17.5% maximum inhibition); Homo sapiens [Lo Piparo 2008]
- glucopyranosylidene-spiro-thiohydantoin (i.e. G-TH, mixed-competitive type inhibition); Homo sapiens [Kandra 2005]
- glucose (1 M, 34% inhibition. No inhibition up to 0.25 M); Fusicoccum sp. [Champreda 2007]
- glucosyl-alpha-cyclodextrin (0.2%, 19% inhibition); Pyrococcus sp. [Tachibana 1996]
- Glutardialdehyde (0.4%, 57% loss of activity); Corallococcus coralloides [Farez-Vidal 1995]
- glycerol (0.05 mM, 68% inhibition of intestine alpha-amylase); Ascaris suum [Zoltowska 2001]
- glycerol (1%, 26% inhibition); Geobacillus thermoleovorans [Uma Maheswar Rao 2007]
- glycerol (20-25% inhibition at 1-2%); Geobacillus sp. K1C [Sudan 2018]
- glycerol (competitive); Aspergillus flavus [Ali 1989]
- glycine (2%, 20% inhibition); Geobacillus thermoleovorans [Uma Maheswar Rao 2007]
- glycine (almost complete inhibition at 1%); Geobacillus sp. K1C [Sudan 2018]
- Green Balance (solid commercial detergent, when used with tap water, 51% residual activity); uncultured organism [Vester 2015]
- guanidine hydrochloride (0.05 to 0.6 mM, as the concentraion is increased, the loss of of the whole conformational structure occurs and the relative activity decreases from 80% at 0.05 mM to 29% at 0.6 mM compared to the control, pH 8.0, 100°C); Geobacillus thermoleovorans [Uma Maheswar Rao 2008]
- Gymnema sylvestre leaf extract (herbal medicine for the treatment of diabetes in Ayurvedic system of medicine, 3% relative inhibition compared to control without the addition of medicinal plant extract, non-competitive inhibition determined by a Dixon plot, pH 6.9); Sus scrofa [Karthic 2008]
- H2O2; Bacillus subtilis [Arabaci 2018]
- H2O2 (82.3% inhibition at 0.5%, 43.7% at 5 mM); Bacillus licheniformis [Wu 2018]
- hesperetin (a flavanone, 0.888 mM, pH 6.0, room temperature, 39.8% maximum inhibition); Homo sapiens [Lo Piparo 2008]
- Hg+ (5 mM, complete inhibition); Alkalimonas amylolytica [Wang 2006]
- Hg2+; Niallia circulans, Thermoactinomyces vulgaris, Calvatia gigantea, Saitozyma flava, Vibrio sp., Aspergillus oryzae, Bacillus subtilis, Vigna radiata, Lactococcus lactis, Anoxybacillus flavithermus, Bacillus cereus, Pseudomonas sp. K6-28-040, Streptomyces coelicolor A3, Streptomyces sp. D1, Wangia sp. C52, Bacillus licheniformis [Takasaki 1982, Sakano 1982, Kekos 1983, Wanderley 2004, Najafi 2005a, Patel 2005, Najafi 2005b, Nagarajan 2006, Tripathi 2007, de Barros 2009, Wasko 2010, Homaei 2016, Roy 2015]
- Hg2+ (0.1 M, 98% inhibition); Hyphopichia burtonii [Moulin 1978]
- Hg2+ (0.3 mM); Aspergillus oryzae [Chang 1995]
- Hg2+ (0.5 mM HgCl2, 60% inhibition); Thermoactinomyces sp. [Obi 1984]
- Hg2+ (1 mM HgCl2, 88% inhibition); Streptomyces megasporus [Dey 1999]
- Hg2+ (1 mM HgCl2, 89.5% inhibition); Aspergillus awamori [Bhella 1985]
- Hg2+ (1 mM, 15% residual activity); Mycothermus thermophilus [Aquino 2003b]
- Hg2+ (1 mM, 25% inhibition); Cryptococcus sp. (in: Fungi) [Iefuji 1996]
- Hg2+ (1 mM, 37°C, 30 min, pH 6.5, 44% relative activity); Streptomyces gulbargensis [Syed 2009]
- Hg2+ (1 mM, 66% inhibition); Fusidium sp. [Ohno 1992]
- Hg2+ (1 mM, 82% loss of activity); Corallococcus coralloides [Farez-Vidal 1995]

References:
[Melasniemi 1987] Melasniemi, H. Characterization of alpha-amylase and pullulanase activities of Clostridium thermohydrosulfuricum. Evidence for a novel thermostable amylase (1987), Biochem. J., 246, 193-197.
[Takasaki 1982] Takasaki, Y. Production of maltohexaose by alpha-amylase from Bacillus circulans G-6 (1982), Agric. Biol. Chem., 46, 1539-1547.
[Ohno 1992] Ohno, N.; Ijuin, T.; Song, S.; Uchiyama, S.; Shinoyama, H.; Ando, A.; Fujii, T. Purification and Properties of Amylases Extracellularly Produced by an Imperfect Fungus, Fusidium sp. BX-1 in a Glycerol Medium. (1992), Biosci. Biotechnol. Biochem., 56, 465-471.
[Ali 1989] Ali, F.S.; Abdel-Moneim, A.A. Physico-chemical properties of Aspergillus flavus var. columnaris alpha-amylase (1989), Zentralbl. Mikrobiol., 144, 615-621.
[Tsvetkov 1989] Tsvetkov, V.T.; Emanuilova, E.I. Purification and properties of heat stable alpha-amylase from Bacillus brevis (1989), Appl. Microbiol. Biotechnol., 31, 246-248.
[Hayashida 1988] Hayashida, S.; Teramoto, Y.; Inoue, T. Production and characterization of raw-potato-starch-digesting alpha-amylase from Bacillus subtilis 65 (1988), Appl. Environ. Microbiol., 54, 1516-1522.
[Tanaka 1987] Tanaka, T.; Ishimoto, E.; Shimomura, Y.; Taniguchi, M.; Oi, S. Purification and some properties of raw starch-binding amylase of Clostridium butyricum T-7 isolated from mesophilic methane sludge (1987), Agric. Biol. Chem., 51, 399-405.
[Takasaki 1985] Takasaki, Y. An amylase producing maltotriose from Bacillus subtilis (1985), Agric. Biol. Chem., 49, 1091-1097.
[Bhella 1985] Bhella, R.S.; Altosaar, I. Purification and some properties of the extracellular alpha-amylase from Aspergillus awamori (1985), Can. J. Microbiol., 31, 149-153.
[Obi 1984] Obi, S.K.C.; Odibo, F.J.C. Some properties of a highly thermostable alpha-amylase from a Thermoactibomyces sp. (1984), Can. J. Microbiol., 30, 780-785.
[Sakano 1982] Sakano, Y.; Hiraiwa, S.i.; Fukushima, J.; Kobayashi, T. Enzymatic properties and action pattern of Thermoactinomyces vulgaris alpha-amylase (1982), Agric. Biol. Chem., 46, 1121-1129.
[Takasaki 1983] Takasaki, Y. An amylase producing maltotetraose and maltopentaose from Bacillus circulans (1983), Agric. Biol. Chem., 47, 2193-2199.
[Krishnan 1983] Krishnan, T.; Chandra, A.K. Purification and characterization of alpha-amylase from Bacillus licheniformis CUMC305 (1983), Appl. Environ. Microbiol., 46, 430-437.
[Kekos 1983] Kekos, D.; Macris, B.J. Production and characterization of amylase from Calvatia gigantea (1983), Appl. Environ. Microbiol., 45, 935-941.
[Maentsaelae 1979] Maentsaelae, P.; Zalkin, H. Membrane-bound and soluble extracellular alpha-amylase from Bacillus subtilis (1979), J. Biol. Chem., 254, 8540-8547.
[Moulin 1978] Moulin, G.; Glazy, P. Etude de l'alpha amylase de la paroi de Pichia burtonii Boidin (1978), Z. Allg. Mikrobiol., 18, 269-274.
[Buonocore 1976b] Buonocore, V.; Poerio, E.; Silano, V.; Tomasi, M. Physical and catalytic properties of alpha-amylase from Tenebrio molitor L. larvae (1976), Biochem. J., 153, 621-625.
[Allam 1975] Allam, A.M.; Hussein, A.M.; Ragab, A.M. Amylase of the thermophilic actinomycete Thermomonospora vulgaris (1975), Z. Allg. Mikrobiol., 15, 393-398.
[Kato 1975] Kato, K.; Sugimoto, T.; Amemura, A.; Harada, T. A Pseudomonas intracellular amylase with high activity on maltodextrins and cyclodextrins (1975), Biochim. Biophys. Acta, 391, 96-108.
[Laderman 1993] Laderman, K.A.; Davis, B.R.; Krutzsch, H.C.; Lewis, M.S.; Griko, Y.V.; Privalov, P.L.; Anfinsen, C.B. The purification and characterization of an extremely thermostable alpha-amylase from the hyperthermophilic archaebacterium Pyrococcus furiosus (1993), J. Biol. Chem., 268, 24394-24401.
[Jorgensen 1997] Jorgensen, S.; Vorgias, C.E.; Antranikian G. Cloning, sequencing, characterization, and expression of an extracellular alpha-amylase from the hyperthermophilic archaeon Pyrococcus furiosus in Escherichia coli and Bacillus subtilis (1997), J. Biol. Chem., 272, 16335-16342.
[Igarashi 1998] Igarashi, K.; Hatada, Y.; Hagihara, H.; Saeki, K.; Takaiwa, M.; Uemura, T.; Ara, K.; Ozaki, K.; Kawai, S.; Kobayashi, T.; Ito, S. Enzymatic properties of a novel liquefying alpha-amylase from an alkaliphilic Bacillus isolate and entire nucleotide and amino acid sequences (1998), Appl. Environ. Microbiol., 64, 3282-3289.
[Farez-Vidal 1995] Farez-Vidal, M.E.; Fernandez-Vivas, A.; Gonzales, F.; Arias, J.M. Properties and significance of an alpha-amylase produced by Myxococcus coralloides D (1995), J. Appl. Bacteriol., 78, 14-19.
[Dey 1999] Dey, S.; Agarwal, S.O. Characterization of a thermostable alpha-amylase from a thermophilic Streptomyces megasporus strain SD12 (1999), Indian J. Biochem. Biophys., 36, 150-157.
[Ikawa 1998] Ikawa, K.; Araki, H.; Tsujino, Y.; Hayashi, Y.; Igarashi, K.; Hatada, Y.; Hagihara, H.; Ozawa, T.; Ozaki, K.; Kobayashi, T.; Ito, S. Hyperexpression of the gene for a Bacillus alpha-amylase in Bacillus subtilis cells: enzymatic properties and crystallization of the recombinant enzyme (1998), Biosci. Biotechnol. Biochem., 62, 1720-1725.
[Iefuji 1996] Iefuji, H.; Chino, M.; Kato, M.; Iimura, Y. Raw-starch-digesting and thermostable alpha-amylase from the yeast Cryptococcus sp. S-2: purification, characterization, cloning and sequencing (1996), Biochem. J., 318, 989-996.
[Chang 1995] Chang, C.T.; Tang, M.S.; Lin, C.F. Purification and properties of alpha-amylase from Aspergillus oryzae ATCC 76080 (1995), Biochem. Mol. Biol. Int., 36, 185-193.
[Ilori 1997] Ilori, M.O.; Amund, O.O.; Omidiji, O. Purification and properties of an alpha-amylase produced by a cassava-fermenting strain of Micrococcus luteus (1997), Folia Microbiol. (Praha), 42, 445-449.
[Zoltowska 2001] Zoltowska, K. Purification and characterization of alpha-amylases from the intestine and muscle of Ascaris suum (Nematoda) (2001), Acta Biochim. Pol., 48, 763-774.
[Mar 2003] Mar, S.S.; Mori, H.; Lee, J.H.; Fukuda, K.; Saburi, W.; Fukuhara, A.; Okuyama, M.; Chiba, S.; Kimura, A. Purification, characterization, and sequence analysis of two alpha-amylase isoforms from azuki bean, Vigna angularis, showing different affinity towards beta-cyclodextrin sepharose (2003), Biosci. Biotechnol. Biochem., 67, 1080-1093.
[Petrova 2000] Petrova, S.D.; Ilieva, S.Z.; Bakalova, N.G.; Atev, A.P.; Bhat, M.K.; Kolev, D.N. Production and characterization of extracellular alpha-amylases from the thermophilic fungus Thermomyces lanuginosus (wild and mutant strains) (2000), Biotechnol. Lett., 22, 1619-1624.
[Aguilar 2000] Aguilar, G.; Morlon-Guyot, J.; Trejo-Aguilar, B.; Guyot, J.P. Purification and characterization of an extracellular alpha-amylase produced by Lactobacillus manihotivorans LMG 18010, an amylolytic lactic acid bacterium (2000), Enzyme Microb. Technol., 27, 406-413.
[Wanderley 2004] Wanderley, K.J.; Torres, F.A.; Moraes, L.M.; Ulhoa, C.J. Biochemical characterization of alpha-amylase from the yeast Cryptococcus flavus (2004), FEMS Microbiol. Lett., 231, 165-169.
[Ranwala 2000] Ranwala, A.P.; Miller, W.B. Purification and characterization of an endoamylase from tulip (Tulipa gesneriana) bulbs (2000), Physiol. Plant., 109, 388-395.
[Nirmala 2003] Nirmala, M.; Muralikrishna, G. Three alpha-amylases from malted finger millet (Ragi, Eleusine coracana, Indaf-15) - purification and partial characterization (2003), Phytochemistry, 62, 21-30.
[Ballschmiter 2006] Ballschmiter, M.; Fuetterer, O.; Liebl, W. Identification and characterization of a novel intracellular alkaline alpha-amylase from the hyperthermophilic bacterium Thermotoga maritima MSB8 (2006), Appl. Environ. Microbiol., 72, 2206-2211.
[Pelegrini 2006] Pelegrini, P.B.; Murad, A.M.; Grossi-de-Sa, M.F.; Mello, L.V.; Romeiro, L.A.; Noronha, E.F.; Caldas, R.A.; Franco, O.L. Structure and enzyme properties of Zabrotes subfasciatus alpha-amylase (2006), Arch. Insect Biochem. Physiol., 61, 77-86.
[Kandra 2005] Kandra, L.; Zajacz, A.; Remenyik, J.; Gyemant, G. Kinetic investigation of a new inhibitor for human salivary alpha-amylase (2005), Biochem. Biophys. Res. Commun., 334, 824-828.
[Das 2004] Das, K.; Doley, R.; Mukherjee, A.K. Purification and biochemical characterization of a thermostable, alkaliphilic, extracellular alpha-amylase from Bacillus subtilis DM-03, a strain isolated from the traditional fermented food of India (2004), Biotechnol. Appl. Biochem., 40, 291-298.
[Mohamed 2004] Mohamed, M.A. Purification and characterization of alpha-amylase from the infective juveniles of the nematode Heterorhabditis bacteriophora (2004), Comp. Biochem. Physiol. B, 139, 1-9.
[Najafi 2005a] Najafi, M.F.; Kembhavi, A. One step purification and characterization of an extracellular alpha-amylase from marine Vibrio sp. (2005), Enzyme Microb. Technol., 36, 535-539.
[Tsao 2004] Tsao, C.; Hsu, Y.; Chao, L.; Jiang, S. Purification and characterization of three amylases from viscera of hard clam Meretrix lusoria (2004), Fish. Sci., 70, 174-182.
[Patel 2005] Patel, A.K.; Nampoothiri, K.M.; Ramachandran, S.; Szakacs, G.; Pandey, A. Partial purification and characterization of alpha-amylase produced by Aspergillus oryzae using spent-brewing grains (2005), Indian J. Biotechnol., 4, 336-341.
[Funke 2005] Funke, I.; Melzig, M.F. Effect of different phenolic compounds on alpha-amylase activity: screening by microplate-reader based kinetic assay (2005), Pharmazie, 60, 796-797.
[Demirkan 2005] Demirkan, E.S.; Mikami, B.; Adachi, M.; Higasa, T.; Utsumi, S. alpha-Amylase from B. amyloliquefaciens: purification, characterization, raw starch degradation and expression in E. coli (2005), Process Biochem., 40, 2629-2636.
[Najafi 2005b] Najafi, M.F.; Deobagkar, D.; Deobagkar, D. Purification and characterization of an extracellular alpha-amylase from Bacillus subtilis AX20 (2005), Protein Expr. Purif., 41, 349-354.
[Al-Qodah 2007] Al-Qodah, Z.; Daghstani, H.; Geopel, P.; Lafi, W. Determination of kinetic parameters of alpha-amylase producing thermophile Bacillus sphaericus (2007), Afr. J. Biotechnol., 6, 699-706.
[Uma Maheswar Rao 2007] Uma Maheswar Rao, J.L.; Satyanarayana, T. Purification and characterization of a hyperthermostable and high maltogenic alpha-amylase of an extreme thermophile Geobacillus thermoleovorans (2007), Appl. Biochem. Biotechnol., 142, 179-193.
[Nagarajan 2006] Nagarajan, D.R.; Rajagopalan, G.; Krishnan, C. Purification and characterization of a maltooligosaccharide-forming alpha-amylase from a new Bacillus subtilis KCC103 (2006), Appl. Microbiol. Biotechnol., 73, 591-597.
[Takeuchi 2006] Takeuchi, A.; Shimizu-Ibuka, A.; Nishiyama, Y.; Mura, K.; Okada, S.; Tokue, C.; Arai, S. Purification and characterization of an alpha-amylase of Pichia burtonii isolated from the traditional starter "murcha" in Nepal (2006), Biosci. Biotechnol. Biochem., 70, 3019-3024.
[Champreda 2007] Champreda, V.; Kanokratana, P.; Sriprang, R.; Tanapongpipat, S.; Eurwilaichitr, L. Purification, biochemical characterization, and gene cloning of a new extracellular thermotolerant and glucose tolerant maltooligosaccharide-forming alpha-amylase from an endophytic ascomycete Fusicoccum sp. BCC4124 (2007), Biosci. Biotechnol. Biochem., 71, 2010-2020.
[Murakami 2007] Murakami, S.; Nishimoto, H.; Toyama, Y.; Shimamoto, E.; Takenaka, S.; Kaulpiboon, J.; Prousoontorn, M.; Limpaseni, T.; Pongsawasdi, P.; Aoki, K. Purification and characterization of two alkaline, thermotolerant alpha-amylases from Bacillus halodurans 38C-2-1 and expression of the cloned gene in Escherichia coli (2007), Biosci. Biotechnol. Biochem., 71, 2393-2401.
[Wang 2006] Wang, N.; Zhang, Y.; Wang, Q.; Liu, J.; Wang, H.; Xue, Y.; Ma, Y. Gene cloning and characterization of a novel alpha-amylase from alkaliphilic Alkalimonas amylolytica (2006), Biotechnol. J., 1, 1258-1265.
[Al-Qodah 2006] Al-Qodah, Z. Production and characterization of thermostable alpha-amylase by thermophilic Geobacillus stearothermophilus (2006), Biotechnol. J., 1, 850-857.
[Cho 2007] Cho, M.H.; Park, S.E.; Lee, M.H.; Ha, S.J.; Kim, H.Y.; Kim, M.J.; Lee, S.J.; Madsen, S.M.; Park, C.S. Extracellular secretion of a maltogenic amylase from Lactobacillus gasseri ATCC33323 in Lactococcus lactis MG1363 and its application on the production of branched maltooligosaccharides (2007), J. Microbiol. Biotechnol., 17, 1521-1526.
[Zhang 2008] Zhang, J.W.; Zeng, R.Y. Purification and characterization of a cold-adapted alpha-amylase produced by Nocardiopsis sp. 7326 isolated from Prydz Bay, Antarctic (2008), Mar. Biotechnol., 10, 75-82.
[Tripathi 2007] Tripathi, P.; Lo Leggio, L.; Mansfeld, J.; Ulbrich-Hofmann, R.; Kayastha, A.M. alpha-Amylase from mung beans (Vigna radiata) - correlation of biochemical properties and tertiary structure by homology modelling (2007), Phytochemistry, 68, 1623-1631.
[Uma Maheswar Rao 2008] Uma Maheswar Rao, J.L.; Satyanarayana, T. Biophysical and biochemical characterization of a hyperthermostable and Ca2+ -independent alpha-amylase of an extreme thermophile Geobacillus thermoleovorans (2008), Appl. Biochem. Biotechnol., 150, 205-219.
[Gangadharan 2009] Gangadharan, D.; Nampoothiri, K.M.; Sivaramakrishnan, S.; Pandey, A. Biochemical characterization of raw-starch-digesting alpha amylase purified from Bacillus amyloliquefaciens (2009), Appl. Biochem. Biotechnol., 158, 653-662.
[Tripathi 2008] Tripathi, P.; Hofmann, H.; Kayastha, A.M.; Ulbrich-Hofmann, R. Conformational stability and integrity of alpha-amylase from mung beans: evidence of kinetic intermediate in GdmCl-induced unfolding (2008), Biophys. Chem., 137, 95-99.
[Khemakhem 2009] Khemakhem, B.; Ali, M.B.; Aghajari, N.; Juy, M.; Haser, R.; Bejar, S. Engineering of the alpha-amylase from Geobacillus stearothermophilus US100 for detergent incorporation (2009), Biotechnol. Bioeng., 102, 380-389.
[Tarling 2008] Tarling, C.A.; Woods, K.; Zhang, R.; Brastianos, H.C.; Brayer, G.D.; Andersen, R.J.; Withers, S.G. The search for novel human pancreatic alpha-amylase inhibitors: high-throughput screening of terrestrial and marine natural product extracts (2008), ChemBioChem, 9, 433-438.
[Ueda 2008] Ueda, M.; Asano, T.; Nakazawa, M.; Miyatake, K.; Inouye, K. Purification and characterization of novel raw-starch-digesting and cold-adapted alpha-amylases from Eisenia foetida (2008), Comp. Biochem. Physiol. B, 150, 125-130.
[Nikapitiya 2009] Nikapitiya, C.; Oh, C.; Whang, I.; Kim, C.G.; Lee, Y.H.; Kim, S.J.; Lee, J. Molecular characterization, gene expression analysis and biochemical properties of alpha-amylase from the disk abalone, Haliotis discus discus (2009), Comp. Biochem. Physiol. B, 152, 271-281.
[Karthic 2008] Karthic, K.; Kirthiram, K.S.; Sadasivam, S.; Thayumanavan, B. Identification of alpha amylase inhibitors from Syzygium cumini Linn seeds (2008), Indian J. Exp. Biol., 46, 677-680.
[Syed 2009] Syed, D.G.; Agasar, D.; Pandey, A. Production and partial purification of alpha-amylase from a novel isolate Streptomyces gulbargensis (2009), J. Ind. Microbiol. Biotechnol., 36, 189-194.
[Lo Piparo 2008] Lo Piparo, E.; Scheib, H.; Frei, N.; Williamson, G.; Grigorov, M.; Chou, C.J. Flavonoids for controlling starch digestion: structural requirements for inhibiting human alpha-amylase (2008), J. Med. Chem., 51, 3555-3561.
[Ben Abdelmalek-Khedher 2008] Ben Abdelmalek-Khedher, I.; Urdaci, M.C.; Limam, F.; Schmitter, J.M.; Marzouki, M.N.; Bressollier, P. Purification, characterization, and partial primary sequence of a major-maltotriose-producing alpha-amylase, ScAmy43, from Sclerotinia sclerotiorum (2008), J. Microbiol. Biotechnol., 18, 1555-1563.
[Hmidet 2010] Hmidet, N.; Maalej, H.; Haddar, A.; Nasri, M. A Novel alpha-amylase from Bacillus mojavensis A21: Purification and biochemical characterization (2010), Appl. Biochem. Biotechnol., 162, 1018-1030.
[Reyes-Sosa 2010] Reyes-Sosa, F.M.; Molina-Heredia, F.P.; De la Rosa, M.A. A novel alpha-amylase from the cyanobacterium Nostoc sp. PCC 7119 (2010), Appl. Microbiol. Biotechnol., 86, 131-141.
[Dheeran 2010] Dheeran, P.; Kumar, S.; Jaiswal, Y.K.; Adhikari, D.K. Characterization of hyperthermostable alpha-amylase from Geobacillus sp. IIPTN (2010), Appl. Microbiol. Biotechnol., 86, 1857-1866.
[Ben Elarbi 2009] Ben Elarbi, M.; Khemiri, H.; Jridi, T.; Ben Hamida, J. Purification and characterization of alpha-amylase from safflower (Carthamus tinctorius L.) germinating seeds (2009), C. R. Biol., 332, 426-432.
[Yezdani 2010] Yezdani, E.; Sendi, J.J.; Zibaee, A.; Ghadamyari, M. Enzymatic properties of alpha-amylase in the midgut and the salivary glands of mulberry moth, Glyphodes pyloalis Walker (Lepidoptera: Pyralidae) (2010), C. R. Biol., 333, 17-22.
[de Barros 2009] de Barros, M.C.; do Nascimento Silva, R.; Ramada, M.H.; Galdino, A.S.; de Moraes, L.M.; Torres, F.A.; Ulhoa, C.J. The influence of N-glycosylation on biochemical properties of Amy1, an alpha-amylase from the yeast Cryptococcus flavus (2009), Carbohydr. Res., 344, 1682-1686.
[Mollania 2010] Mollania, N.; Khajeh, K.; Hosseinkhani, S.; Dabirmanesh, B. Purification and characterization of a thermostable phytate resistant alpha-amylase from Geobacillus sp. LH8 (2010), Int. J. Biol. Macromol., 46, 27-36.
[Asoodeh 2010] Asoodeh, A.; Chamani, J.; Lagzian, M. A novel thermostable, acidophilic alpha-amylase from a new thermophilic Bacillus sp. Ferdowsicous isolated from Ferdows hot mineral spring in Iran: Purification and biochemical characterization (2010), Int. J. Biol. Macromol., 46, 289-297.
[Wasko 2010] Wasko, A.; Polak-Berecka, M.; Targonski, Z. A new protein of alpha-amylase activity from Lactococcus lactis (2010), J. Microbiol. Biotechnol., 20, 1307-1313.
[Balkan 2010] Balkan, B.; Ertan, F. The production of a new fungal alpha-amylase degraded the raw starch by means of solid-state fermentation (2010), Prep. Biochem. Biotechnol., 40, 213-228.
[Brown 1990] Brown, S.H.; Costantino, H.R.; Kelly, R.M. Characterization of amylolytic enzyme activities associated with the hyperthermophilic archaebacterium Pyrococcus furiosus (1990), Appl. Environ. Microbiol., 56, 1985-1991.
[Tachibana 1996] Tachibana, Y.; Mendez Leclerre, M.; Fujiwara, S.; Takagi, M.; Imanaka, T. Cloning and expression of the alpha-amylase gene from the hyperthermophilic archaeon Pyrococcus sp. KOD 1, and characterization of the enzyme (1996), J. Ferment. Bioeng., 82, 224-232.
[Moshfegh 2013] Moshfegh, M.; Shahverdi, A.R.; Zarrini, G.; Faramarzi, M.A. Biochemical characterization of an extracellular polyextremophilic alpha-amylase from the halophilic archaeon Halorubrum xinjiangense (2013), Extremophiles, 17, 677-687.
[Perez-Pomares 2003] Perez-Pomares, F.; Bautista, V.; Ferrer, J.; Pire, C.; Marhuenda-Egea, F.C.; Bonete, M.J. alpha-Amylase activity from the halophilic archaeon Haloferax mediterranei (2003), Extremophiles, 7, 299-306.
[Fukushima 2005] Fukushima, T.; Mizuki, T.; Echigo, A.; Inoue, A.; Usami, R. Organic solvent tolerance of halophilic alpha-amylase from a Haloarchaeon, Haloarcula sp. strain S-1 (2005), Extremophiles, 9, 85-89.
[Vester 2015] Vester, J.; Glaring, M.; Stougaard, P. An exceptionally cold-adapted alpha-amylase from a metagenomic library of a cold and alkaline environment (2015), Appl. Microbiol. Biotechnol., 99, 717-727.
[Kim 2014] Kim, K.T.; Rioux, L.E.; Turgeon, S.L. Alpha-amylase and alpha-glucosidase inhibition is differentially modulated by fucoidan obtained from Fucus vesiculosus and Ascophyllum nodosum (2014), Phytochemistry, 98, 27-33.
[Aquino 2003b] Aquino, A.C.; Jorge, J.A.; Terenzi, H.F.; Polizeli, M.L. Studies on a thermostable alpha-amylase from the thermophilic fungus Scytalidium thermophilum (2003), Appl. Microbiol. Biotechnol., 61, 323-328 .
[Hameed 2017] Hameed, U.; Price, I.; Ikram-Ul-Ha, I.; Ke, A.; Wilson, D.; Mirza, O. Functional characterization and crystal structure of thermostable amylase from Thermotoga petrophila, reveals high thermostability and an unusual form of dimerization (2017), Biochim. Biophys. Acta, 1865, 1237-1245 .
[Karim 2018] Karim, K.M.R.; Husaini, A.; Sing, N.N.; Sinang, F.M.; Roslan, H.A.; Hussain, H. Purification of an alpha amylase from Aspergillus flavus NSH9 and molecular characterization of its nucleotide gene sequence (2018), 3 Biotech, 8, 204 .
[Bhanja Dey 2015] Bhanja Dey, T.; Banerjee, R. Purification, biochemical characterization and application of alpha-amylase produced by Aspergillus oryzae IFO-30103 (2015), Biocatal. Agricult. Biotechnol., 4, 83-90 .
[Abdulaal 2018] Abdulaal, W.H. Purification and characterization of alpha-amylase from Trichoderma pseudokoningii (2018), BMC Biochem., 19, 4 .
[Dou 2018] Dou, S.; Chi, N.; Zhou, X.; Zhang, Q.; Pang, F.; Xiu, Z. Molecular cloning, expression, and biochemical characterization of a novel cold-active alpha-amylase from Bacillus sp. dsh19-1 (2018), Extremophiles, 22, 739-749 .
[Acer 2016] Acer, O.e.; Bekler, F.M.; Pirinccioglu, H.; Gueven, R.G.; Gueven, K. Purification and characterization of thermostable and detergent-stable alpha-amylase from Anoxybacillus sp. AH1 (2016), Food Technol. Biotechnol., 54, 70-77 .
[Wu 2018] Wu, X.; Wang, Y.; Tong, B.; Chen, X.; Chen, J. Purification and biochemical characterization of a thermostable and acid-stable alpha-amylase from Bacillus licheniformis B4-423 (2018), Int. J. Biol. Macromol., 109, 329-337 .
[Du 2018] Du, R.; Song, Q.; Zhang, Q.; Zhao, F.; Kim, R.C.; Zhou, Z.; Han, Y. Purification and characterization of novel thermostable and Ca-independent alpha-amylase produced by Bacillus amyloliquefaciens BH072 (2018), Int. J. Biol. Macromol., 115, 1151-1156 .
[Sudan 2018] Sudan, S.K.; Kumar, N.; Kaur, I.; Sahni, G. Production, purification and characterization of raw starch hydrolyzing thermostable acidic alpha-amylase from hot springs, India (2018), Int. J. Biol. Macromol., 117, 831-839 .
[Homaei 2016] Homaei, A.; Ghanbarzadeh, M.; Monsef, F. Biochemical features and kinetic properties of alpha-amylases from marine organisms (2016), Int. J. Biol. Macromol., 83, 306-314 .
[Lee 2016] Lee, H.W.; Jeon, H.Y.; Choi, H.J.; Kim, N.R.; Choung, W.J.; Koo, Y.S.; Ko, D.S.; You, S.; Shim, J.H. Characterization and application of BiLA, a psychrophilic alpha-amylase from Bifidobacterium longum (2016), J. Agric. Food Chem., 64, 2709-2718 .
[Roy 2015] Roy, J.K.; Manhar, A.K.; Nath, D.; Mandal, M.; Mukherjee, A.K. Cloning and extracellular expression of a raw starch digesting alpha-amylase (Blamy-I) and its application in bioethanol production from a non-conventional source of starch (2015), J. Basic Microbiol., 55, 1287-1298 .
[Roohi 2018] Roohi, A.; Kuddus, M. Strain improvement studies on Microbacterium foliorum GA2 for production of alpha-amylase in solid state fermentation Biochemical characteristics and wash performance analysis at low temperatures (2018), J. Gen. Appl. Microbiol., 63, 347-354 .
[Arabaci 2018] Arabaci, N.; Arikan, B. Isolation and characterization of a cold-active, alkaline, detergent stable alpha-amylase from a novel bacterium Bacillus subtilis N8 (2018), Prep. Biochem. Biotechnol., 48, 419-426 .
[Shukla 2015] Shukla, R.; Singh, S. Characteristics and thermodynamics of alpha-amylase from thermophilic actinobacterium, Laceyella sacchari TSI-2 (2015), Process Biochem., 50, 2128-2136 .
[Xu 2018] Xu, Q.; Cao, Y.; Li, X.; Liu, L.; Qin, S.; Wang, Y.; Cao, Y.; Xu, H.; Qiao, D. Purification and characterization of a novel intracellular alpha-amylase with a wide variety of substrates hydrolysis and transglycosylation activity from Paenibacillus sp. SSG-1 (2018), Protein Expr. Purif., 144, 62-70 .